A drug group

## Class
Anti-inflammatory
DG01955  Corticosteroid
DG02068  Glucocorticoid

Name of this drug group: Fluocortolone
KEGG drug group DG00295

## Members
D04218  Fluocortolone (USAN/INN)
D04219  Fluocortolone caproate (USAN)
D07973  Fluocortolone 21-pivalate

## Comment
ATC code: C05AA08 D07AC05 D07XC05 H02AB03
